Curated chemical-gene interactions, Comparative Toxicogenomics Database (part 4 of 9)
Organism: Rattus norvegicus

- Lmnb1, Lmo2, Lpcat3, Lpo, Lrif1, Lrp5, Lrrc32, Lrrc59, Lrrc8a, Lrrfip1, Lsm14a, Lsm2, Lsm5, Lsm7, Lta4h, Luc7l2, Luc7l3, Lurap1l, Ly49s3, Ly49s7, Ly86, Lyar, Lyz2, Maf, Mafg, Magoh, Mamdc2, Man1c1, Map1a, Map7d1, Mat2b, Matk, Mcm2, Mcm3, Mcm6, Mcm7, Mdfic, Mdp1, Me2, Med13l, Med28, Mef2a, Meis1, Mfap3, Mgat1, Mgat4a, Mid1ip1, Mier1, Mink1, Mis18a, Mis18bp1, Mlana, Mmp1, Mmp10, Mmp11, Mob1a, Mospd2, Mpped2, Mrgbp, Mrpl41, Mrps11, Mrps17, Mrps30, Msl1, Msrb1, Mtap, Mtss1, Mtus1, Myl12b, Myo10, Myo18a, Myo1d, Myo9a, Naa12, Naa35, Naaa, Nasp, Ncaph, mt-Nd4, Ndc1, Ndfip1, Ndfip2, Ndrg2, Ndufa12, Ndufaf8, Ndufs2, Nedd9, Nexn, Nfat5, Nfyb, Nktr, Nln, Nod1, Nolc1, Nop56, Nostrin, Notch3, Notch4, Npat, Npr1, Nptn, Nrbp1, Nrp2, Nsa2, Nsd1, Nsd3, Nsg1, Ntrk2, Nudt4, Numa1, Nusap1, Oga, Ogfrl1, Ogn, Olfm4, Olfml2b, Osbpl3, Ostc, Otud5, Oxr1, P4ha1, Pabpc4, Parva, Pbx1, Pbxip1, Pcm1, Pcmtd1, Pcna, Pde5a, Pde7a, Pde9a, Pdgfa, Pdgfd, Pdgfrl, Pdha1, Pdlim5, Pds5b, Pea15, Pear1, Peli1, Per3, Pfdn2, Pgm5, Pgpep1, Phc2, Phf5a, Phip, Phlda1, Phldb1, Pik3c2a (PMID 34747641)
- Pik3ca, Pip5k1c, Pira2, Pitpna, Pkn1, Pla2g15, Plaat3, Plac1, Plau, Plbd2, Plcb1, Plcg1, Pld4, Plekhb2, Plekhh2, Plet1, Plk1, Pln, Plod1, Plpp1, Plscr3, Plxna1, Plxna2, Plxnd1, Pmfbp1, Pnkd, Pnpla8, Pnrc2, Pole3, Pole4, Polr2g, Polr3k, Popdc2, Ppig, Ppm1b, Ppm1f, Ppp1r10, Ppp1r12b, Ppp1r12c, Ppp1r2, Ppp2cb, Ppp2r1a, Ppp2r5a, Ppp3r1, Ppp4c, Ppp4r2, Ppp4r3a, Ppp4r3b, Prdm2, Prdx2, Prelid2, Prex2, Prkx, Prl2a1, Prl2c1, Prl3b1, Prl4a1, Prl5a1, Prl5a2, Prl6a1, Prl7a3, Prl7b1, Prl8a9, Procr, Prpf38b, Prr5, Prrx1, Prss23, Psen2, Psmc1, Psmc4, Psmd11, Psmd12, Psmd3, Psmd7, Psme4, Ptafr, Ptbp3, Ptdss1, Ptgis, Ptov1, Ptp4a3, Ptpa, Ptpn11, Ptpn4, Ptpra, Ptpro, Ptpru, Pum1, Purb, Pxn, Pyurf, Qpct, Rab14, Rab28, Rab2a, Rab31, Rab7a, Rabep1, Rabgap1, Rabgap1l, Rad21, Rad50, Rad51, Ran, Ranbp1, Ranbp2, Rap1a, Rap2a, Rasa1, Rasa4, Rasal2, Rassf2, Rassf4, Rb1cc1, Rbm26, Rbm39, Rbm5, Rbpms, Rcn2, Rdx, Reep4, Rela, Rere, Rerg, Rev3l, Rgs12, Rgs4, Rhobtb3, Rhog, Ripk1, Rnd3, Rnf144b, Rnpep, Rock1, Rpa3, Rpl21, Rps6ka3, Rps6ka5, Rps9, Rrad, Rragc, Rrm1, Rrm2, Rsbn1, Rsf1, Rspo1, RT1-N2, Rtn3, Rtn4 (PMID 34747641)
- Rufy3, Ruvbl1, S1pr4, Saa4, Sapcd1, Sapcd2, Sar1b, Sav1, Sbf1, Sbno1, Scaf11, Scaf8, Scamp1, Scamp2, Scarf1, Scfd1, Scin, Sct, Sdc1, Sdc3, Sdc4, Sde2, Sec14l1, Sec16a, Sec61a1, Sel1l, Selenoh, Selenop, Sema4d, Senp6, Septin3, Septin7, Serp1, Setd2, Setd5, Setx, Sf1, Sf3b1, Sgce, Shank3, Shroom4, Siglecf, Ska3, Skap1, Skp1, Sla, Slbp, Slc11a1, Slc39a6, Slc48a1, Slc4a7, Slc66a2, Slco2a1, Sltm, Smad2, Smarca5, Smc1a, Smc3, Smc5, Smchd1, Smg6, Smim15, Smoc2, Smpd1, Smtn, Snap29, Snd1, Snrnp70, Snrpd1, Snrpf, Snx18, Sorbs2, Sorcs2, Sos2, Sox15, Sp1, Spata13, Spcs1, Specc1, Spen, Spink8, Spop, Sppl2a, Sppl3, Spr, Tacr1, Srgn, Srpk2, Srsf1, Srsf5, Srsf7, Srsf9, Ss18, Ssbp4, Stag1, Stag2, Stard9, Steap1, Stim1, Sting1, Stk11, Stx7, Suclg1, Sumo3, Supt6h, Surf4, Surf6, Susd2, Svep1, Syf2, Szrd1, Tacc1, Tacc3, Tafazzin, Tal1, Tamalin, Tanc1, Taok2, Tbc1d15, Tbc1d2b, Tbcc, Tbl1xr1, Tbrg1, Tbx21, Tcea1, Tcerg1, Tcf3, Tcf7l1, Tcf7l2, Tcn2, Tecpr1, Tenm3, Tex261, Tex9, Tfap2c, Tfdp1, Tgfb1, Thoc2, Tie1, Timd2, Timm44, Tle4, Tm2d2, Tm6sf1, Tmbim4, Tmem164, Tmem230, Cdc50a, Tmem45b, Tmem50a, Tmem97 (PMID 34747641)
- Tmsb15b2, Tnc, Tnfaip1, Tnfaip8, Tnfsf12, Tnn, Tnnt2, Tnrc6a, Tomm7, Top1, Top2a, Tp53i13, Tp53inp2, Tpp2, Tppp3, Tra2b, Traf7, Tram1, Trarg1, Trib2, Trim14, Trim39, Trim41, Trim5, Trim59, Trim8, Triobp, Trip11, Tsen34, Tspan17, Tspan18, Tsr1, Ttc14, Ttc3, Ttk, Tuba1c, Tubb4b, U2surp, Uaca, Uba7, Ube2d3, Ube2h, Ubl3, Ubl5, Ubr4, Ubr5, Ubtf, Uchl1, Ufc1, Ufl1, Ufm1, Uhrf1, Ulbp1, Umps, Uqcr11, Usf1, Usp32, Usp34, Usp40, Usp46, Usp47, Usp48, Usp8, Usp9x, Utp3, Vav3, Vcp, Vgll3, Vps35l, Vps52, Vwa1, Wasf2, Wasl, Wbp4, Wdr1, Wdr26, Wdr33, Wdr55, Wfikkn2, Wls, Wnt5a, Wrn, Wsb1, Wwc2, Wwc3, Xpo6, Yae1, Ylpm1, Ypel5, Ywhaz, Zap70, Zc3h7a, Zcchc7, Zdhhc3, Zfand3, Zfand5, Zfp318, Zfp36, Zfp422, Zfp91, Zmynd11, Zmynd8, Znhit6, Znrf2 (PMID 34747641)
- Abca3, Abcc3, Acsl3, Adcyap1r1, Adh4, Agpat3, Ajuba, Akr1b7, Alas2, Anxa4, Anxa7, Arhgef5, Arl11, Arl4d, Arsb, Asah1, Atf3, Atf5, Atg10, Bambi, Bbs2, Bcl2a1, Bex2, Bmal1, Bri3bp, C1h11orf24, C1qb, C1qc, Prmt2ip, Ca2, Cables1, Capg, Ccdc125, Cd68, Cdh17, Cdkn1c, Cemip2, Cep68, Chac1, Chpf2, Cmtm6, Cmtm7, Cnot6, Cnp, Col1a2, Cotl1, Cox8b, Crybg2, Csad, Cxadr, Cxcl14, Cxcr4, Cyb561, Cyp2a3, Cyp2f4, Cyp4a8, Ddhd1, Dhcr24, Dnase2b, Dock9, Dpp7, Egln3, Enc1, Erbb2, Ets2, Ezr, Fabp2, Fads2, Fkbp5, Fos, Frk, Fxyd2, Galnt4, Gar1, Gck, Gdf15, Gja4, Gmcl1, Gnat1, Gpc3, Gpcpd1, Gpnmb, Gpx2, Gss, Gstm3, Gsto2, H4c8, Hck, Hebp2, Hes1, Hm13, Id1, Ier5, Ifi27l2a, Ifitm1, Ifitm2, Ikbip, Inhbb, Inhbe, Kcnn2, Laptm5, Lect2, Lgals2, Lgals3bp, Lgalsl, Lgmn, Limk2, Litaf, Lyn, Mad2l1bp, Mafk, Map2k6, Mb21d2, Mcm4, Mcpt1, Mfge8, Mgarp, Minpp1, Mmd, Ms4a6b, Myo7b, Ncdn, Nectin2, Ninl, Nip7, Npdc1, Nudt18, Olfml3, Otub2, Paqr9, Pcp4l1, Pdk4, Pdzd11, Pgp, Pkdcc, Pla2g12a, Pla2g2d, Plac8, Pld3, Plgrkt, Plin2, Pnpla3, Pop7, Ppcs, Ppm1h, Prkaa1, Prtfdc1, Ptgfrn, Pvr, Rab30 (PMID 21215274)
- Rab4a, Rasl11b, Rbm24, Rbm3, Rbp7, Rcn1, Reep5, Rffl, Rgs2, Rnf125, Rora, Rprm, S100g, Samd8, Sat1, Sbspon, Scd, Sebox, Selenbp1, Selenos, Sesn3, Sgk1, Sh3bgrl3, Sh3gl3, Slc16a6, Slc22a3, Slc25a29, Slc30a6, Slc39a10, Slc39a4, Slc43a2, Slc6a6, Spry2, Srd5a3, St14, St6galnac2, Stard3nl, Stk17b, Stk24, Stx18, Svil, Tacc2, Tbc1d8, Tceal9, Tes, Thnsl1, Thop1, Tifa, Tm4sf20, Tm6sf2, Tmed3, Tmem181, Tmem254, Tmem263, Tmem62, Tmem86a, Tnfrsf12a, Trim32, Trpm4, Tsku, Tubb2a, Tubb6, Tusc3, Twf1, Tyrobp, Ube2c, Unc13d, Vps37b, Wnt4, Yipf4, Zbed3 (PMID 21215274)
- Acaa2, Acad11, Adipor2, Akr1e2, Amacr, Anxa6, Aqp1, Armcx4, Atad1, Atp13a1, Bnip3l, Btbd2, Cat, Cav2, Xtbd1, Cep41, Cep70, Chuk, Clmp, Cyp51, Dpysl4, Emc6, Eny2, F13a1, Fmr1, G0s2, Gadd45gip1, Glrx5, Gmps, Gpat3, Grtp1, Hebp1, Hilpda, Hmgcs1, Hs2st1, Hspa12a, Impa1, Krt79, Lpin1, Mcam, Mif4gd, Mkln1, Ms4a7, Ms4a8, Ncoa7, Nnat, Nphs1, Oxct1, Oxtr, Palmd, Parp16, Pcbp1, Pcyt2, Pemt, Pex1, Pgm2, Plbd1, Plce1, Plin4, Pmepa1, Ppm1a, Prdx6, Prkar2b, Prps1, Psmc2, Ptger3, Qdpr, Rab29, Ramp1, Rhbdf2, Rnf31, S100b, Sec16b, Slc25a19, Slc25a30, Slc39a13, Smc6, Spry4, Ssx2ip, Tada2a, Tbc1d8b, Tdrd7, Tifab, Tnip1, Tomm20, Tspan12, Uck1, Vapa, Vipr2, Ywhag, Zbp1, Zfp423 (PMID 26232522)
- Acta2, Adcy4, Anxa1, Anxa2, Anxa5, Btg2, Cap2, Cd24, Cd53, Cd74, Col1a1, Col5a2, Comt, Coro1a, Cox8b, Cryab, Csrp2, Cxcl1, Cyba, Cyfip2, Cyp17a1, Defal1, Defb1, Egr1, Epcam, Esm1, Fcgr2a, Gpx3, Gstm1, Hdc, Icam1, Il18, Kcnj8, Klrb1a, Krt14, Krt18, Krt8, Lcn2, Lgals1, Lgals3, Loxl1, Lpl, Ltbp1, Marcks, Mgp, Mmp12, Mrpl37, Nenf, Nipal2, Pcp4, Pfkp, Phgdh, Plekha1, Prkcb, Prkcd, Prss8, Psat1, Ptn, Rhob, RT1-Bb, RT1-Da, S100a10, Scd2, Sfxn3, Sh3kbp1, Slc25a4, Slc2a1, Slc7a5, Sparcl1, Spp1, Stmn1, SULT1C1, Tagln, Tmsb10, Tnfrsf21, Tpd52, Tspo, Tsx, Tuba1a, Vim (PMID 20959002)
- Abcf3, Akr7a2, Aldh7a1, Apbb2, Arf4, Arl1, Arpc1a, Asb8, Atp5f1c, Cfl1, Chchd5, Cops8, Coq6, Cpb2, Crls1, Csk, Cyb5a, Derl1, Eci2, Ell2, Elovl6, Emc3, Eml4, Fgfr2, Fkbp11, Gdi2, Gfer, Glrx, Hm13, Hbs1l, Hpn, Hsd17b12, Il4r, Mlycd, Nedd8, Neu1, Neurl3, Notch2, Nr1h3, Nudt19, P4hb, Pde2a, Perp, Plrg1, Pmm1, Pold4, Polr2m, Pomp, Prpsap1, Prrc2a, Psmb4, Psme1, Rnd2, Rnf10, Rnf25, Rpp21, Scarb1, Sec31a, Sgta, Smarca4, Smarcal1, Srxn1, Tiparp, Tmem50b, Tmem9b, Tspan33, Ttc17, Ube4b, Ufsp2, Uvrag, Vat1 (PMID 18796159)
- Afp, Aldob, Apoa1, Apoa4, Apoh, Cfb, Ckb, Cldn2, Col11a1, Col27a1, Col3a1, Ctsb, Cxcl10, Cxcl2, Cxcl6, Cxcl9, Dcn, Ech1, Epb41l1, F2, F3, Tf, Fcnb, Fga, Fgb, Gsta2, Hbb-b1, Idh1, Ifit1, Ifnb1, Il12b, Inha, Inhca, Kng1, Kng2, Mx1, Mx2, Ndufs7, Prl7d1, Proc, Psg19, Psmb9, Rbp4, Retsat, Rpl5, Rt1-ec2, Scd, Serpina1, Serpina10, Serpinf1, Slc2a2, Slc2a4, Spp2, Tgfbi, Timp1, Tmeff1, Tmem176b, Ttr, Zeb1 (PMID 15644576)
- Acaa1a, Ackr3, Acp2, Akr7a3, Aplp2, Rhob, Atp1b3, Avpr1a, Bex3, Bhmt, Bpnt1, Casp6, Cavin3, Cd47, Ceacam1, Ceacam4, Chka, Cnn3, Cox5a, Cpt1a, Cyp2a1, Cyp2c12, Cyp3a23-3a1, Dhfr, Enpp2, Fabp5, G6pd, Gnpat, Got1, Gsta4, Gsta5, Hsd17b2, Ier3, Igfbp1, Impa2, Kyat1, Map1lc3b, Me1, Mir16-2, Nfe2l2, Nqo1, Ralb, Rxrg, Sds, Exoc3, Slc17a1, Slc3a2, Slc4a4, Snap23, Tgoln2, Tnfrsf1a, Tpm3, Txnrd1, UGT1A7, Uox, Vmp1, Xdh (PMID 16054898)
- Akr1b15, Angptl4, Ap2b1, Asns, Babam2, Bckdha, Bhlhe40, Btg1, Ca2, Cdc37, Cdk4, Cldn3, Clk3, Ctsl, Cxcl12, Ddit3, Dynll1, Elovl5, Ephx1, Errfi1, Fabp4, Fkbp1a, Gclc, Gng11, Gtf2f1, Hmox1, Homer2, Hsph1, Igf1, Lgals8, Lmna, Mmp23, Nrep, Nsmf, Orm1, Paics, Pak1, Pola2, Pon1, Por, Ppp2ca, Prelp, Sfxn1, Skap2, Slc12a7, Slc20a1, Sphk1, Tfam, Tgm1, Tob1, Ugdh, Zdhhc7, Zfp36l1 (PMID 16960034)
- Api5, Bak1, Bax, Bcl2a1, Bcl2l11, Bclaf1, Bik, Birc3, Birc5, Bnip1, Bnip2, Card6, Casp1, Casp14, Casp3, Casp7, Casp8, Casp8ap2, Casp9, Cd40, Cd40lg, Cflar, Dad1, Dffa, Dffb, Fadd, Fas, Faslg, Il10, Lhx4, Lta, Mcl1, Naip6, Polb, Prlr, Pycard, Ripk2, Sphk2, Tnf, Tnfrsf10b, Tnfrsf1b, Tp53, Tradd, Traf1, Traf2, Traf3 (PMID 19520675)
- Acot1, Adam10, Akr1c8, Art2b, C1qtnf3, Ca5b, Ccl5, Ccl6, Cd44, Cldn15, Cst7, Fgf16, Gpam, Gzmf, Gzmk, Heatr6, Hpgds, Kcnj11, Lingo1, Lrrc4c, Pex11a, Pira12, Pkib, Prcp, Ptgr2, Rac2, Rprml, RT1-Ba, S100a4, Syne1, Tbc1d10c, Th, Vcan, Zfp212 (PMID 22808131)
- Boc, Bricd5, Cd27, Clic5, Col18a1, Cubn, Cuedc1, Ddn, Dna2, Dyrk3, Fscn2, Hey2, Il22, Lrrc25, Lst1, Map6, Mras, Mtss2, Myo6, Pacsin3, Pde4c, Pik3r3, Prkar1b, Prrt1, Rab12, Runx2, Scn4a, Slc24a3 (PMID 27913140)
- ALDH1A4, Aox1, Areg, B4galt6, Cdx2, Crhr2, Cryl1, Cyp3a62, Ddit4l, Dusp13b, Entpd5, Ereg, Gstp1, Hap1, Insig1, Klf5, Nr0b2, Pir, Ptgr1, Rgn, Scn4b, Slc26a1, Taldo1, Ugt1a2, Ugt1a-ps1, Ugt2b35, Vegfc (PMID 20558275)
- Asrgl1, Efna1, Epdr1, Foxa3, Irf7, Isg15, Klhl24, Lhx1, Lmo7, Ms4a6a, Nfe2, Oasl, Palld, Pdzrn3, Plscr2, Pstpip1, Rab34, Rap1gap2, Rgs10, Sash3, Scap, Slamf9, Txk, Wnt2, Wwc1 (PMID 23238561)
- Ace, Agtr1b, Cyp26b1, Dpep1, Fgl2, Gabarapl2, Hs3st1, Itga1, Itgb5, Khsrp, Lipe, Mdh1, Mob4, Plpp3, Pxmp4, Slc13a2, Slc25a25, Smpx (PMID 19490992)
- Ahcy, Bgn, Bhmt2, Cenpl, Dus1l, Ftl1, Gsta3, Gtf2h1, Hnrnpa3, Lcat, Ldah, Mavs, Myl9, Ppp1r1b, Ssr3, Tat (PMID 18465118)
- Aldh3a2, Cav1, Ccnl1, Crk, Lgals9, Per2, Psma5, Rnf103, Rpl29, Rtn4rl1, Tgfb3 (PMID 15358164)
- Ccl2, Cebpb, Crot, Cxcl6, Cyp2a2, Lbp, Nrg1, Rgs8, Rsad2, Serpine1, Slc41a2 (PMID 19692669)
- Apob, Bmp2, C1s, Gadd45a, Grik2, Hoxa4, Klf6, Plat, Ptpn21, Stat5b (PMID 11752688)
- Aass, Agmo, Atp1b1, Atp2b1, Cpne2, Lrpprc, Tmc8, Tmem177, Zeb2-as1 (PMID 32277265)
- Angpt1, Angpt2, Eng, Hif1a, Ifng, Kdr, Pgf, Tek, Vegfb (PMID 24475139)
- Hdac1, Hdac11, Hdac3, Hdac4, Hdac6, Hdac7, Hdac9 (PMID 22493514)
- Cyp2c24, Ppara, Ptger4, Ptgir, Sod1, Tbxa2r (PMID 32387183)
- Cyp2e1, Cyp2j3, Cyp4a1, Cyp4f4, Nppa, Nppb (PMID 19969063)
- Eln, Exoc3, G6pc1, Tmt1b, Trib3, Tshr (PMID 18178546)
- Chd9, Ddit4, Dmbt1, Zfp36l2, Zfp703 (PMID 30621213)
- Cyp4a2, Slco1a4, Sult1b1, Sult1c3, Thrsp (PMID 22659317)
- Cartpt, Npy, Pmch, Pomc (PMID 15093705)
- Ccnd1, Id3, MT1E, Poc1a (PMID 21496263)
- Gabra2, Gnrh1, Htr2c, Per1 (PMID 23871856)
- Atf2, Elk1, Jun (PMID 15897893)
- Ccn2, Fst, Hbegf (PMID 23196670)
- Cdkn1a, Cdkn1b, Pla2g2a (PMID 20566336)
- G6pd, Rps18, Ubc (PMID 16466705)
- Glipr1, Insl3, Pf4 (PMID 20059583)
- Hgfac, Igtp, Sugp1 (PMID 31511937)
- Pbld1, Pon3, Selenbp1 (PMID 16497791)
- Ahr, Esr2 (PMID 11500237)
- Avp, Crh (PMID 18824019)
- Bcl2, Bcl2l1 (PMID 15965093)
- Cga, Lhb (PMID 21187122)
- Cyp1a2, Cyp1b1 (PMID 10568693)
- Esr1, Pgr (PMID 11399792)
- Flt1, Vegfa (PMID 16495355)
- Map3k8, Pou3f1 (PMID 21724226)
- Mt1a, Mt2 (PMID 11521753)
- Pbld1, Tpm1 (PMID 27136898)
- Sftpa1, Sftpb (PMID 18990726)
- Abcc1 (PMID 11752103)
- Ahrr (PMID 17069994)
- Akr1c14 (PMID 18205319)
- Aldh3a1 (PMID 1416978)
- Alox5 (PMID 28487374)
- Arnt (PMID 28341572)
- Blvra (PMID 18657588)
- Chkb (PMID 21964420)
- Colq (PMID 31100272)
- Cyp19a1 (PMID 15590112)
- Cyp1a1 (PMID 10036220)
- Cyp2b1 (PMID 28433708)
- Cyp2s1 (PMID 19883719)
- Dnmt3b (PMID 26455773)
- Foxj1 (PMID 20059580)
- Foxq1 (PMID 17690134)
- Grin2a (PMID 11742229)
- Igf2 (PMID 17407073)
- Igfbp4 (PMID 23639626)
- Igfbp6 (PMID 17978469)
- Il1b (PMID 24231000)
- Lrat (PMID 12606150)
- Nmt2 (PMID 11731439)
- Nos2 (PMID 23969120)
- Nr1i2 (PMID 20035846)
- Nr1i3 (PMID 38735589)
- Pgrmc1 (PMID 9006096)
- Pla2g4a (PMID 23583884)
- Ptgs2 (PMID 11133817)
- Raf1 (PMID 18708364)
- Slc13a5 (PMID 26303333)
- Slc2a3 (PMID 11858732)
- Sod2 (PMID 12225545)
- Srd5a2 (PMID 11222880)
- Stab1 (PMID 25529477)
- Tada1 (PMID 22342509)
- UGT1A6 (PMID 11836014)

The compound affects the expression of mRNA:
- Abcc8, Abcg4, Abtb3, Ackr3, Acot12, Acsm2, Acvr1b, Adam9, Adamts3, Adgrg2, Adgrl1, Adissp, Adora2b, Agmo, Ago3, Ahcyl2, Akr1b1, Akr1c1, Akr1d1, Aldh18a1, Aldh1a2, Aldh3a1, Alpg, Angptl4, Ankfy1, Anxa1, Anxa13, Apof, Apol7bl1, Areg, Arfgef3, Arhgap24, Arhgap8, Arhgef19, Arhgef26, Arhgef7, Arl2bp, Arl4c, Armcx1, Arsj, Art1, Asap2, Asb1, Ascl2, Ascl5, Asf1a, Asgr2, Ash1l, Aspa, Atad1, Atat1, Tat, Atf5, Atf7, Atmin, Atosa, Atp1b1, Atp1b3, Atp2a2, Atp2b1, Atp2b3, Atp7b, Atp8b1, Atxn2, Atxn2l, Auh, Aurkb, Avpr1a, Azgp1, B3galnt1, B4galt5, B4galt6, Baiap2, Bak1, Banp, Barhl1, Basp1, Batf2, Bbox1, Bbs2, Bcan, Bcar3, Bcas3, Bcat2, Bckdk, Bcl3, Bcl6, Bcl6b, Bdkrb1, Bdkrb2, Bend7, Bex1, Bex2, Bex4, Bhlhe40, Bhmt2, Bicdl2, Bicra, Bid, Bin1, Birc3, Bltp3b, Bmerb1, Bmf, Brca1, Brd9, Brms1, Bspry, Bst1, Bst2, Btbd9, Btg1, Btrc, Bub1b, C10h1orf35, C16h19orf44, C1h11orf24, C1s, C2cd2l, C2h4orf46, C3ar1, C3h11orf96, C3h9orf50, C4bpb, C5, C5h1orf210, C6, C7h8orf76, C8h3orf18, C9, Cab39, Cacna1h, Cadm1, Calca, Calml4, Camkmt, Ca12, Ca5a, Card10, Casp4, Casp9, Cav1, Cav2, Cavin3, Cblb, Cbr1, Cbx5, Cbx6, Ccdc102a, Dnaaf19, Ccdc120 (PMID 22298810)
- Ccdc30, Drc2, Ccdc71, Ccdc88a, Cfap184, Ccn1, Ccn2, Ccnd1, Ccne1, Ccne2, Ccng2, Ccno, Cd14, Cd320, Cd40, Cd44, Cdc14a, Cdc25c, Cdc42ep2, Cdc42ep5, Cdh13, Cdh2, Cdk16, Cdk20, Cdkn1c, Cdkn2a, Cdkn2c, Cdo1, Cdr2, Cdt1, Cdx4, Ceacam4, Ceacam20, Cebpa, Cebpb, Cemip2, Cenpc, Cenpe, Cenpm, Cep162, Cep164, Cep250, Cep41, Cep85, Cep97, Cers5, Cers6, Ces1d, Cfap210, Cfap53, Cfap70, Cfh, Cfl1, Cflar, Ch25h, Chac1, Chd7, Chdh, Chia, Chst9, Chsy3, Cimap1b, Cinp, Cited2, Cited4, Clcn2, Clcn4, Clcn6, Cldn1, Cldn2, Cldn3, Clec14a, Clic1, Clybl, Cmbl, Cnksr1, Cnksr3, Cnot4, Cnr2, Cobll1, Col15a1, Col5a2, Col9a2, Cops7b, Coq10b, Coq4, Coq8a, Coro1c, Coro2a, Cp, Cpeb2, Cpn1, Cpn2, Cpt1a, Cpt1b, Cpt2, Creb3l3, Creld1, Crp, Cry2, Crybg3, Crygs, Csf1, Csf1r, Csk, Ctnna2, Ctnnal1, Ctns, Ctse, Ctsl, Cx3cl1, Cxadr, Cxcl1, Cxcl11, Cxcl12, Cxcl2, Cxcl3, Cxcr3, Cxxc5, Cyb5a, Cyb5d1, Cyp17a1, Cyp1a1, Cyp1a2, Cyp1b1, Cyp2c11, CYP2C37, Cyp2c79, Cyp2f4, Cyp39a1, Cyp3a18, Cyp4f4, Cyp4v3, Cyth3, Daam1, Dag1, Dao, Dbndd2, Dcaf5, Dclre1a, Dcp1b, Dcp2, Ddah1, Ddah2, Ddc, Ddhd1, Ddx25, Ddx39a, Decr2, Dennd2a (PMID 22298810)
- Dennd2d, Depdc5, Dgat2, Dgkd, Dhcr7, Dhfr, Dhrs3, Dhrs9, Dhtkd1, Dhx33, Dhx57, Dipk1b, Disp1, Dixdc1, Dlat, Dmtn, Dmwd, Dmxl2, Dnaaf4, Dnajc17, Dnajc3, Dnm1l, Dnmbp, Dnmt3a, Dnph1, Dolpp1, Dpp4, Dpy19l3, Dpys, Drc3, Drp2, Dsel, Dtd1, Dusp1, Dusp16, Dusp18, Dusp9, Dynll1, Dynlrb2, Dyrk2, E2f3, Eaf1, Ece1, Ech1, Vopp1, Edem1, Edem2, Edn1, Eef2k, Eepd1, Efna3, Egfr, Egr1, Ehd1, Ehhadh, Eif4a1, Eif4ebp2, Elf2, Ell3, Elovl6, Elovl7, Eml2, Emp1, Enkur, Enpp7, Epas1, Ephb2, Ephx2, Eral1, Erc1, Ercc6l, Ereg, Erg28, Ern1, Esrrg, Ess2, Etnk1, Ets2, Evl, Exoc3, Exosc6, Eya3, F11, F2r, F3, Faah, Faap20, Fabp1, Fahd2a, Fam107b, Fam13c, Fam169a, Fam43a, Fam89a, Fam8a1, Fanca, Fat1, Fbf1, Fbp1, Fbxo10, Fbxo15, Fbxo16, Fbxo17, Fchsd2, Fgb, Fgf1, Fgf21, Fgfr2, Fgfr4, Fgfrl1, Fhdc1, Filip1, Filip1l, Fitm2, Flrt3, Flvcr2, Fmo1, Fmo3, Fndc3b, Fnip2, Folr1, Foxa1, Foxj3, Foxm1, Foxo1, Foxp2, Frmd4b, Frmd6, Ftcd, Fuca1, Fut8, Fyn, Fyttd1, Fzd1, Fzd5, G0s2, G6pc1, G6pd, Gadd45a, Galm, Galnt18, Gamt, Gan, Gart, Gas2, Gas2l3, Gas6, Gata6, Gbp2, Gbp4 (PMID 22298810)
- Gbp5, Gcgr, Gck, Gdf15, Gfra1, Gfra3, Ghr, Ghrhr, Gins3, Gipc1, Gipc2, Glcci1, Glg1, Glrx, Glt1d1, Gltpd2, Glud1, Glyat, Gmds, Gmeb2, Gmnn, Gna14, Gnai2, Gnat2, Gnaz, Gnb1, Gnb1l, Gnmt, Gnpnat1, Gpank1, Gpatch11, Gpatch2l, Gpd1, Gpi, Gpr137b, Gpr146, Gpr155, Ackr5, Gprc5c, Gpt2, Grb10, Grb2, Grik3, Gsdma, Gskip, Gsn, Gsta2, Gstm5, Gstp1, Gstt2, Gtf2f1, Gtpbp2, Gyg1, Gys2, Gzf1, Habp2, Hacl1, Hadh, Hagh, Hal, Hao1, Hao2, Hbegf, Hbs1l, Hck, Heatr5a, Hebp2, Hectd2, Hectd4, Henmt1, Heph, Herpud1, Hes5, Heyl, Hgfac, Hhex, Hhipl1, Hic1, Hipk2, Hmgb2, Hmgcs2, Hoga1, Homer2, Hoxb6, Hps4, Hrk, Hs1bp3, Hsd11b1, Hsd11b2, Hsd17b13, Hsd17b2, Hsd3b1, Hsd3b2, Hsd3b7, Hsf2, Hsf4, Hsp90ab1, Hspa4l, Hspa5, Hspa8, Hspb6, Hspbp1, Icam1, Id2, Id3, Id4, Idh3g, Ier3, Ier5l, Ifit3, Ift22, Igf1, Igf2bp3, Igf2r, Igfbp1, Igfbp4, Il17ra, Il17rb, Il18, Il18r1, Il18rap, Il1r1, Il1rn, Il9r, Ing1, Inhba, Inka1, Inpp4b, Inpp5d, Inpp5f, Ints7, Invs, Ipo7, Irak3, Irak4, Ireb2, Irf1, Irf2bp1, Irf2bpl, Irf5, Irs2, Isy1, Itga2, Itga7, Itga9, Itgb4, Itpk1, Itpr1, Itprid2, Ivns1abp (PMID 22298810)
- Jade1, Jag1, Jak1, Jak2, Jpt1, Jun, Junb, Jund, Kalrn, Katnb1, Kcnab3, Kcnd2, Kcnd3, Kcnk5, Kcnn4, Kctd1, Kctd6, Kdsr, Khk, Kif1b, Kif3c, Kifc1, Kiss1, Kitlg, Klc3, Klc4, Klf1, Klf10, Klf15, Klhl23, Klhl25, Klhl34, Klhl41, Klkb1, Klrg1, Kpna3, Krabd3, Krcc1, Krt13, Kyat1, Kynu, L3hypdh, Lacc1, Lama3, Lama5, Lamc2, Larp4b, Lat, Lax1, Ldb3, Ldhb, Ldlrap1, Ldoc1, Lect2, Lgals1, Lgals3, Lgals4, Lgals8, Lgalsl, Lhfpl6, Lhpp, Lima1, Lims2, Lipa, Litaf, Lmo2, Lnpep, Lnx2, Lonp1, Lox, Lpar3, Lpcat1, Lpin1, Lrat, Lrp2, Lrp3, Lrp5, Lrrc1, Lrrc39, Lrrc46, Lrrc8c, Lrrcc1, Lrrfip1, Lrrk2, Lss, Ltb, Ltbp4, Ltn1, Luzp1, Lxn, Ly6g5c, Lyn, Lypd3, Lysmd2, Lysmd3, Macrod1, Maf, Mafb, Mafk, Magee1, Mamdc4, Man2a1, Map1b, Map1lc3b, Map3k8, Map4k3, Map6, Mapk8ip1, Marchf2, Marcksl1, Masp2, Mast4, Matk, Matn2, Mcf2l, Mcub, Mdh1, Me2, Me3, Mecp2, Med1, Med19, Megf9, Mertk, Metrnl, Slc75a1, Mfsd2a, Mgarp, Mgat2, Mgat4a, Mgll, Mical2, Mid1ip1, Mideas, Miga2, Mindy2, Mis12, Mixl1, Mllt11, Mme, Mmp15, Mns1, Mobp, Mon1b, Morc1, Morn4, Mpg, Mpp4, Mpp7, Mrap (PMID 22298810)
- Mrm1, Mrpl18, Mrpl38, Mrpl40, Mrps27, Ms4a6b, Msantd3, Msto1, Mt1a, Mtfp1, Mthfd2l, Mtss2, Mttp, Mxd3, Mybl1, Myd88, Myh10, Myl9, Mylip, Mylk, Myo16, Myo1a, Mypn, Myrf, N4bp2l1, Naa40, Naaa, Nacad, Nadk2, Nadsyn1, Naf1, Nags, Nap1l1, Napsa, Nck2, Ndn, Ndufaf2, Ndufb3, Nedd4l, Neurog3, Nexn, Nf1, Nfat5, Nfe2l2, Nfkb1, Nfkb2, Nfkbiz, Nfyb, Nherf2, Niban1, Nkiras1, Nkx2-3, Nle1, Nlrc4, Nnt, Noc2l, Nol12, Nova1, Npr2, Nqo1, Nr1d1, Nr1h4, Nr1i2, Nr2c2, Nr2f2, Nr3c2, Nr6a1, Nrg1, Nrip1, Nrtn, Nudt4, Nup214, Nupr1, Nusap1, Nxnl1, Nxph4, Oaf, Odad4, Ogfod1, Ogt, Onecut1, Ophn1, Optn, Or1f26, Osbpl11, Oscp1, Ostm1, Otc, Otud3, Padi2, Pafah1b3, Pah, Pank1, Panx2, Paqr3, Paqr9, Parn, Parp3, Parp8, Pbld1, Pc, Pcdhgb6, Pck1, Pck2, Pcsk5, Pcsk9, Pdcd11, Pde4b, Pde4d, Pde5a, Pdgfra, Pdhb, Pdk1, Pdk2, Pdk4, Pdlim2, Pdlim5, Pea15, Pecr, Per2, Perp, Pex11a, Pfkfb1, Pgap1, Pgap4, Pgm1, Phactr2, Phc1, Phf20, Phf20l1, Phf21a, Phlda1, Pid1, Piga, Pih1d2, Pik3c2g, Pikfyve, Pim3, Pitpnm1, Pkdcc, Pkia, Pklr, Pkmyt1, Pkp2, Pla2g12a, Pla2g15, Plcb1, Plce1, Plcg2, Pld2 (PMID 22298810)
- Pld3, Plekha4, Plekha6, Plekhf1, Plekhg5, Plk2, Plppr1, Plxna2, Pmm1, Pnpla2, Pnrc1, Pogk, Poli, Polr3a, Polr3b, Pomgnt2, Pon3, Popdc2, Por, Pou3f1, Ppargc1a, Ppargc1b, Ppic, Ppil6, Ppm1f, Ppm1l, Ppp1r36, Ppp1r3b, Ppp1r7, Ppp1r9b, Ppp2r2b, Ppp2r3a, Ppt2, Pptc7, Prdm2, Prkaa2, Prkd1, Prodh1, Prom1, Prox1, Proz, Prpf19, Prpf38a, Prss23, Prss53, Prss8, Prxl2a, Psat1, Psd3, Ptch1, Ptgfr, Ptgis, Ptk2b, Ptk7, Ptp4a1, Ptpn14, Ptpn18, Ptprb, Ptprg, Ptprh, Ptprj, Ptprs, Pwwp3a, Pwwp3b, Pxmp2, Pxmp4, Pygo2, Pyroxd2, Qpct, Rab17, Rab1b-ps1, Rab23, Rab28, Rab31, Rab32, Rab33a, Ralb, Ralgds, Raly, Ranbp3l, Rap1gds1, Rasd2, Rasip1, Rasl10b, Rasl12, Rassf4, Rassf7, Raver1, Rbm17, Rbm3, Rbms1, Rbp7, Rc3h2, Rcan2, Rcan3, Rcbtb2, Rdh16, Rdx, Reck, Reg3g, Reg4, Rel, Rell2, Rexo2, Rffl, Rflnb, Rftn2, Rgn, Rgp1, Rgr, Rgs12, Rgs16, Rgs19, Rgs2, Rgs5, Rgs9, Rhbdd2, Rhbdf2, Rhbg, Rhob, Rhobtb2, Rhpn2, Rictor, Rilp, Rin3, Riok3, Ripk3, Rnf125, Rnf128, Rnf145, Rnf151, Rnf181, Rnls, Robo4, Rock1, Ropn1, Rpgrip1l, Rpia, Rpp25, Rps26, Rps6ka6, Rps6kc1, Rrm2b, Rrp8, Rsad2, Rsbn1, Rsph1, Rsph9, RT1-A3, RT1-S3 (PMID 22298810)
- Rtkn, Ruvbl2, S1pr2, Samd9l, Sardh, Sarm1, Sars1, Scarf2, Scd, Scfd2, Scgb3a1, Scml4, Scn1b, Scn4b, Sct, Sctr, Sec16b, Sec24d, Selenbp1, Selenoi, Selenop, Sema3b, Sema4b, Sema4g, Sema6a, Sema6c, Senp1, Septin5, Serinc2, Serpina4, Serpina5, Serpinb6a, Serpinb9, Serpind1, Serpine2, Serpinf2, Sesn1, Sfi1, Sfxn3, Sgca, Sgip1, Sgk1, Sgms1, Sgms2, Sh2d3c, Sh3bgrl3, Sh3bp5, Sh3tc2, She, Shf, Shisa4, Shpk, Shroom1, Shtn1, Sidt1, Sigmar1, Sirpa, Slc10a1, Slc11a2, Slc13a3, Slc13a5, Slc14a2, Slc15a4, Slc16a12, Slc16a6, Slc17a3, Slc1a2, Slc1a3, Slc1a4, Slc20a2, Slc22a1, Slc22a23, Slc22a6, Slc23a1, Slc24a3, Slc25a13, Slc25a15, Slc25a21, Slc25a24, Slc25a25, Slc25a27, Slc25a32, Slc25a36, Slc25a42, Slc25a47, Slc26a1, Slc26a2, Slc2a2, Slc2a4, Slc2a5, Slc2a6, Slc30a10, Slc35c1, Slc35d1, Slc37a4, Slc38a2, Slc3a2, Slc41a2, Slc43a3, Slc45a3, Slc4a1, Slc4a3, Slc5a11, Slc5a3, Slc66a1, Slc66a2, Slc7a1, Slc7a11, Slc7a2, Slc7a5, Slc7a8, Slc9a2, Slco1a4, Slco1b2, Smad7, Smarca2, Smo, Smpd3, Smpdl3b, Smurf2, Snap23, Snapc5, Snrnp40, Snx10, Snx24, Socs3, Socs5, Socs6, Sod2, Sorbs3, Sorl1, Spata17, Spata33, Spata6, Spdya, Spin4, Spindoc, Spink1, Spire2, Sprtn, Spry1, Spsb1, Sptbn1, Sptbn4, Sqstm1, Srbd1, Srd5a2, Srf, Srms, Srpx (PMID 22298810)
- Srsf12, Srsf2, Sstr3, Ssu72, St14, St3gal2, St3gal4, St6gal1, Stard7, Stat5b, Stau2, Stbd1, Stc2, Stim2, Stk11ip, Stk36, Stk39, Stk40, Stmn1, Stmn3, Ston2, Stradb, Stx11, Sugt1, Sult1a1, Sult1b1, Sult1c2a, Sult2a1, Supt4h1, Supt5h, Susd2, Suv39h1, Suv39h2, Sycn, Syde1, Syne1, Syne4, Syngr1, Synj2bp, Synpo2, Syt8, Sytl2, Sytl4, Tacc2, Tagln, Tagln2, Taok3, Tas1r1, Tbata, Tbc1d1, Tbc1d10b, Tbc1d16, Tbc1d2b, Tbc1d30, Tbc1d7, Tbl1xr1, Tbx15, Tc2n, Tcaf1, Tcea3, Tcp11l1, Tcp11l2, Tead1, Tec, Tek, Tenm3, Tfe3, Tfec, Tff1, Tff3, Tgfb3, Tgfbr1, Tgfbrap1, Tgif1, Tgm1, Thop1, Thrsp, Thsd1, Tifa, Tiparp, Tjap1, Tkfc, Tle1, Tle2, Tle3, Tlr4, Tlr6, Tm4sf4, Tmed9, Tmem106b, Tmem109, NEWGENE_1311937, Tmem131, Tmem138, Tmem140, Tmem144, Tmem147, Tmem150c, Tmem154, Tmem178a, Tmem19, Tmem204, Tmem209, Tmem37, Tmem38a, Tmem67, Tmod1, Tmt1b, Tmtc1, Tnf, Tnfaip2, Tnfrsf21, Tnfrsf9, Tnfsf15, Tnks, Tns1, Tob2, Tom1l2, Tonsl, Topbp1, Tp53, Tpbg, Traf3, Traf3ip2, Trak2, Trhde, Trib1, Trib2, Trib3, Trim25, Trim44, Trim7, Trio, Trmt10a, Trmt9b, Tp53inp2, Trpm2, Trpm4, Tsc1, Tsg101, Tshz1, Tsku, Tsnaxip1, Tspan12, Tspan18, Tspan9, Ttbk2, Ttc17, Ttc8, Ttc9 (PMID 22298810)
- Ttl, Ttll1, Ttpa, Tuba1c, Tuba8, Tut4, Tyms, Tyro3, Ube2v2, Ube3c, Ube4b, Ubl7, Ubxn11, Uchl1, UGT1A6, Ugt2a1, Ugt2b34, Ugt2b37, Ugt2b15, Uhmk1, Ulk1, Unc119b, Unc13b, Unc93b1, Ush1c, Ush1g, Usp11, Usp2, Usp27x, Slc22a28, Uvssa, Vasn, Veph1, Vgf, Vill, Vim, Vkorc1, Vnn1, Vpreb3, Vps37c, Vsig10, Vwce, Vwf, Wbp1l, Wdr19, Wdr27, Wdr31, Wee1, Whrn, Wnt4, Wwtr1, Xdh, Xpr1, Ydjc, Zap70, Zbtb16, Zbtb20, Zbtb21, Zbtb41, Zbtb43, Zbtb5, Zc2hc1c, Zc3h12a, Zc3h6, Zcwpw1, Zdbf2, Zfand5, Zfp112, Zfp174, Zfp189, Zfp354a, Zfp354c, Zfp36, Zfp362, Zfp365, Zfp36l1, Zfp36l2, Zfp37, Zfp385b, Zfp407, Zfp518b, ZFP553, Zfp819, Zfyve19, Zhx2, Zfp142, Zfp532, Zfp775, Zrsr2 (PMID 22298810)
- A2m, Aarsd1, Abat, Abca1, Abcg1, Abi3, Abracl, Acadl, Acap1, Acer2, Aco2, Acp5, Acss3, Actb, Actg1, Actn1, Actr2, Actr3, Acvrl1, Ada, Adam15, Adam17, Adam19, Adamts1, Adamts2, Adamts9, Adamtsl4, Adarb1, Add3, Adgrf5, Adgrg1, Adgrl2, Adh1c, Adm, Adrm1, Aebp1, Afap1, Afmid, Agap2, Agtr1a, Ahnak, Aig1, Ak3, Akap12, Akap13, Akap3, Akna, Akr1c14, Akr1c8, Aldh3a2, Aldh9a1, Aldoa, Alox5, Anapc11, Angpt2, Angpt4, Angptl8, Anp32a, Anp32b, Anp32e, Anpep, Anxa3, Anxa5, Anxa6, Aoc1, Aoc3, Aplp2, Apobr, Apoe, Apol3l1, App, Arap2, Arf3, Arf4, Arfgef1, Arglu1, Arhgap10, Arhgap17, Arhgap18, Arhgap30, Arhgap45, Arhgap9, Arhgdia, Arhgdib, Arhgef1, Arhgef2, Arl4a, Arl5a, Armcx3, Arpc1b, Arpc2, Arpc5, Arpc5l, Arrb2, Arsb, Asb2, Asl, Aspg, Atp2b4, Atp5if1, Atp5po, Atp6ap1, Atp6v0b, Atp6v0c, Atp6v0d1, Atp6v0e1, Atp6v1f, Atp6v1g1, Atrx, Avpi1, Axl, B2m, B3gnt7, Bag3, Bcam, Bcat1, Bcl2a1, Bcl2l1, Bcl2l11, Bcl7c, Bco1, Bgn, Bin2, Birc5, Blvra, Blvrb, Bmp1, Bnip3, Bod1l1, Bpnt2, Bri3, Bsg, Btbd3, Btg2, Bub1, C13h1orf21, C19h1orf198, C1qa, C1qb, C1qtnf1, C1qtnf5, C1qtnf6, C1qtnf7, C1r, Calcrl, Cald1, Calm1, Calm3, Calr, Camk1, Camk2d (PMID 34747641)
- Canx, Capg, Capn1, Capn5, Capza1, Ca2, Card19, Carhsp1, Cars2, Cavin1, Cbfa2t3, Ccdc28b, Cck, Ccl21, Ccl5, Ccn3, Ccnb1, Ccnd2, Ccr5, Ccser2, Cct4, Cd164, Cd27, Cd37, Cd3d, Cd3e, Cd3g, Cd4, Cd48, Cd53, Cd55, Cd59b, Cd63, Cd68, Cd7, Cd81, Cd8a, Cd9, Cdc20, Cdc34, Cdc42, Cdc42bpa, Cdh17, Cdk1, Ldha, Cdkn3, Cebpd, Cenpf, Cenpw, Cerk, Cfd, Cfi, Cfp, Chd2, Chn2, Chodl, Chpf, Chrd, Chsy1, Cisd1, Ckap4, Ckb, Cks2, Cldn15, Clec10a, Clec2g, Clic2, Clip1, Clmp, Clta, Clu, Cmtm7, Cndp2, Cnn3, Cntrl, Cobl, Coch, Col11a1, Col12a1, Col16a1, Col18a1, Col1a1, Col3a1, Col4a1, Col5a1, Col6a1, Col6a2, Col6a6, Colec12, Comt, Comtd1, Cope, Copz2, Coro1a, Cotl1, mt-Co1, Cox17, Cox5a, Cox8a, Cpd, Cpne3, Cpne8, Cpq, Cpz, Creb5, Crem, Crip1, Crip2, Crispld2, Crlf2, Cryab, Csnk1a1, Csrp2, Cst3, Cst7, Cstb, Cstf2, Ctcf, Ctdspl, Cthrc1, Ctla2a, Ctnna1, Ctps2, Ctr9, Ctsa, Ctsb, Ctsd, Ctsh, Ctsw, Ctsz, Cxcl10, Cxcr4, Cyb5r3, Cyba, Cybb, Cyfip1, Cygb, Cyp27a1, Cyrib, Cytip, Dapk1, Dapk2, Dbi, Dbn1, Dclk1, Dcn, Dctpp1, Ddb1, Ddost, Ddx39b, Ddx5 (PMID 34747641)
- Def6, Dek, Dennd1c, Dennd3, Dennd4a, Des, Dgkz, Dkk3, Dlgap4, Dmpk, Dnaja1, Dnajc10, Dnlz, Dnm2, Dock1, Dock11, Dock8, Dok1, Dok2, Dop1b, Dpep1, Dpp7, Dpt, Drap1, Dsc2, Dst, Dtnb, Dtymk, Dusp3, Dut, Eci1, Ecm1, Ecrg4, Ednra, Ednrb, Eef1a1, Eeig1, Efemp1, Efemp2, Efhd2, Efnb2, Egfl7, Ehd2, Eid1, Eif4e3, Eif4ebp1, Eif4g2, Elk3, Elk4, Eln, Elob, Emid1, Emilin1, Eml4, Emp2, Emx2, Eng, Enpp3, Entpd1, Epdr1, Epsti1, Erp29, Errfi1, Esam, Etl4, Ets1, Eva1c, Evi2a, Evi2b, Evi5, Exoc3l2, Ezr, F11r, F13a1, Fabp5, Fam111a, Fam162a, Fam167b, Fam3c, Faslg, Fau, Fblim1, Fbln1, Fbn1, Fbxo5, Fcer1g, Fcgr2a, Fcgr2b, Fcho1, Fcho2, Fcmr, Fcna, Fcrl6, Fdps, Fermt2, Fermt3, Fez2, Fgr, Fhl1, Fibin, Fis1, Fkbp1a, Fkbp2, Fkbp5, Fkbp7, Fkbp9, Fli1, Flnc, Fmod, Fn1, Fosb, Foxp1, Frzb, Fst, Fstl1, Fth1, Ftl1, Fubp1, Fxyd1, Fxyd5, Fyb1, Fzd4, Gaa, Gabarapl1, Gabarapl2, Gabbr1, Gadd45b, Gadd45g, Gale, Galnt2, Gapdh, Gata3, Gatm, Gbp6, Gch1, Gda, Gem, Ggcx, Ggta1, Gimap4, Gimap5, Gimap9, Gja1, Glipr1, Glul, Gm2a, Gmfg, Gna12, Gng10, Gngt2 (PMID 34747641)
- Gnpda2, Gpihbp1, Gpnmb, Gpr171, Gpr174, Gpr88, Gpsm1, Gpsm3, Gpx3, Gpx4, Gpx8, Gramd1a, Grap, Grk2, Grk6, Grn, Gsap, Gsta6, Gvin1, Gzmf, H1f4, H1f5, H2az2, H3f3b, H3f3c, Haao, Hba-a2, Hcls1, Hcst, Heca, Herc1, Hexa, Hgf, Higd1a, Hk2, Hltf, Hlx, Hmgn1, Hmgn2, Hmmr, Hnrnpa2b1, Hnrnpf, Hnrnpu, Hopx, Hoxa11, Hp1bp3, Hs3st1, Hsd17b11, Hsh2d, Hsp90b1, Hspb1, Hspd1, Htra1, Htra3, Icam2, Idh2, Ier5, Ifi27l2a, Ifitm1, Ifitm2, Ifitm3, Ifngr1, Ift43, Igfbp5, Igfbp6, Igfbp7, Igsf7l1, Ikzf3, Il13ra2, Il15ra, Il16, Il17re, Il2rb, Il2rg, Impa1, Impa2, Inhbb, Insig1, Irf8, Isg15, Isyna1, Itga1, Itga8, Itgax, Itgb1, Itgb2, Itgbl1, Itm2a, Itm2b, Itm2c, Itpr3, Itsn2, Jag2, Jam2, Jam3, Jaml, Kank4, Kcnk2, Kdr, Kiaa1671, Kidins220, Kif11, Kif20a, Kif5b, Klf3, Klf5, Klf9, Klhdc8b, Klrb1a, Klrb1f, Klrc3, Klrd1, Klre1, Klri1, Kmt2e, Knstrn, Lag3, Lama2, Lama4, Lamb2, Lamc1, Lamp1, Lamtor4, Laptm4a, Laptm4b, Laptm5, Lbp, Lck, Lcp1, Lcp2, Ldlr, Leprot, Lgals3bp, Lgals9, Lgmn, Lig1, Lilrb4, Limd2, Lmna, Lmod1, Loxl1, Loxl2, Lpar1, Lpar6, Lpgat1, Lpl, Lrba, Lrg1, Lrp1, Lrp10 (PMID 34747641)
- Lrpap1, Lrrc28, Lsm3, Lsp1, Ltbp1, Ltbp3, Lum, Ly49s6, Ly6e, Lypla1, Lyve1, Macf1, Macroh2a1, Maged1, Magohb, Man1a1, Man2b1, Map1lc3a, Map4, Map4k1, Map4k4, Mapk3, Mapkapk2, Marcks, Mark1, Mark2, Mbd2, Mcam, Mcoln2, Mcpt1l4, Mcpt8l2, Mcpt8l3, Mdk, Mef2c, Meis2, Meox1, Mesd, Mettl9, Mfap5, Mfge8, Mgp, Mgst1, Mgst2, Mgst3, Mical1, Micos10, Micos13, Mitf, Mki67, Mllt3, Mllt6, Mmp14, Mmp2, Mmp23, Mmp3, Mob3a, Mprip, Mpzl1, Mpzl2, Mrps25, Mrps6, Ms4a7, Msln, Msr1, Mt1a, Mt2, Mtch1, Mthfd2, Mustn1, Mvp, Mx1, Mx2, Mxra8, Myadm, Mycbp2, Myh11, Myl12a, Myo1g, N4bp1, Nabp1, Naglu, Nav1, Nbl1, Nbr1, Ncf1, Ncf4, Nucleolin, Ncor1, Ncr1, mt-Nd1, mt-Nd2, mt-Nd3, mt-Nd4l, Ndc80, Ndrg1, Ndufa11, Ndufb2, Necap2, Nectin2, Nedd4, Neurl3, Nfe2l1, Nfia, Nfil3, Nfkbia, Nhsl3, Nid1, Ninj1, Nipal2, Nkg7, Nlrp1a, Nme2, Nol7, Nono, Nop53, Notch1, Npc2, Npdc1, Npm1, Nrarp, Nrgn, Nrp1, Nrros, Nt5dc2, Nt5e, Nucb2, Nucks1, Numbl, Nup210, Nxnl2, Oasl2, Oat, Olfml2a, Olfml3, Olr1, Oplah, Orai1, Osbpl1a, Ostf1, Otulin, P3h1, P3h3, P3h4, P4ha2, P4hb, Pabpn1, Pacsin2, Paip2, Pak2, Palm2akap2 (PMID 34747641)

Compound: Tetrachlorodibenzodioxin (MeSH D013749)
